Reaction: 4,5-Dihydroxybenzo[a]pyrene + Oxygen <=> 4,5-Chrysenedicarboxylate
KEGG reaction R09206

## Equation
4,5-Dihydroxybenzo[a]pyrene + Oxygen <=> 4,5-Chrysenedicarboxylate

## Compounds
  Oxygen (C00007, O2)
  4,5-Chrysenedicarboxylate (C18277, C20H12O4)
  4,5-Dihydroxybenzo[a]pyrene (C18279, C20H12O2)

## Substrate-product pairs
  4,5-Chrysenedicarboxylate / 4,5-Dihydroxybenzo[a]pyrene (RC02455)

## Pathways
  Polycyclic aromatic hydrocarbon degradation (map00624)
  Microbial metabolism in diverse environments (map01120)

## Enzymes
  (EC 1.13.11.-)

## Comment
  4,5-dihydroxybenzo[a]pyrene dioxygenase
